Caption: The 5-HT receptors are divided into 7 families (5-HT1, 5-HT2, 5-HT3, 5-HT4, 5-HT5, 5-HT6 and 5- HT7) that comprise 15 receptor subtypes. The receptors involved in the nociceptive pathway are 5-HT1, 5- HT2, 5-HT3 and 5-HT7. 5-HT1 is coupled to the G i/o protein and it reduces levels of cAMP generating anti and pronociceptive effects. 5-HT2 is coupled to the G q/11 protein and its activation leads to an increase of IP3 and DG levels, generating an antinociceptive effect. 5-HT3 is the only one that is not coupled to a G protein; instead this receptor is a ligand-gated cation channel, when activated 5-HT3 depolarizes the neuronal membrane and causes antinociception but also 5-HT3 can maintain the painful stimulus. 5.HT7 is coupled to G s protein, its activation generates an increase in the cAMP levels causing pro and antinociceptive effects.
Paper: Review: 5-HT1, 5-HT2, 5-HT3 and 5-HT7 Receptors and their Role in the Modulation of Pain Response in the Central Nervous System. Jose Luis Cortes-Altamirano, et al. Curr Neuropharmacol. 2018 Feb;16(2):210-221. PMC5883380, F1
Pathway figure: 5-HT receptors are divided into 7 families (5-HT1, 5-HT2, 5-HT3, 5-HT4, 5-HT5, 5-HT6 and 5- HT7) that comprise 15 receptor subtypes
